PERK-dependent Unfolded Protein Response
The Role of the PERK/eIF2α/ATF4/CHOP Signaling Pathway in Tumor Progression During Endoplasmic Reticulum Stress. W. Rozpędek, et al. Curr Mol Med. ;16(6):533-544. PMC5008685, Fig. (1)

PERK-dependent Unfolded Protein Response. Under normal physiological conditions, ER transmembrane receptor PERK is present in an inactive state, since it is associated with BiP chaperones. As a response to the accumulation of unfolded or misfolded proteins within ER lumen, under ER stress, BiP dissociates from the lumenal domain of PERK. This leads to oligomerization and trans-autophosphorylation of PERK, which becomes an active kinase with the ability to phosphorylate α subunits of the eIF2. The result is suppression of global protein translation, which causes the cell cycle to arrest in the G1 phase as well as the induction of preferential translation of ATF4, which upregulates expression of genes responsible for restoring cell homeostasis. Under prolonged ER stress, when pro-adaptive UPR fails, PERK may also trigger pro-apoptotic signals through activation of downstream CHOP, which promotes apoptosis.

Text mining of the figure suggests these Homo sapiens genes: EIF2A, ATF4, CCND1
